MNXR159933: Long O-antigen consisting of 25 repeat units group O:40 to lipopolysaccharide ligase

Reaction: Extracellular lipopolysaccharide group O:40 with a long O antigen polysaccharide + undecaprenyl diphosphate = Periplasmic O antigen group O:40 polysaccharide with a long chain length (25 repeat units) + Core oligosaccharide lipid A
Not balanced or not checked.
Compounds:
- Extracellular lipopolysaccharide group O:40 with a long O antigen polysaccharide (MNXM1092126; biggM:LPS40__L)
- undecaprenyl diphosphate (MNXM1364680; chebi:53042), C55H92O7P2, charge 0, SMILES CC(C)=CCCC(C)=CCCC(C)=CCCC(C)=CCCC(C)=CCCC(C)=CCCC(C)=CCCC(C)=CCCC(C)=CCCC(C)=CCCC(C)=CCOP(=O)(O)OP(=O)(O)O
- Periplasmic O antigen group O:40 polysaccharide with a long chain length (25 repeat units) (MNXM1092334; biggM:OA40__L)
- Core oligosaccharide lipid A (MNXM47647; biggM:colipa), C176H307N2O100P4, charge -7, SMILES CCCCCCCCCCCCCC(=O)OC(CCCCCCCCCCC)CC(=O)OC1C(NC(=O)CC(CCCCCCCCCCC)OC(=O)CCCCCCCCCCC)C(OCC2OC(OP(=O)([O-])O)C(NC(=O)CC(O)CCCCCCCCCCC)C(OC(=O)CC(O)CCCCCCCCCCC)C2O)OC(COC2(C(=O)[O-])CC(OC3(C(=O)[O-])CC(OC4(C(=O)[O-])CC(O)C(O)C(C(O)CO)O4)C(OC4OC(C)C(O)C(O)C4O)C(C(O)CO)O3)C(OC3OC(C(O)CO)C(OP(=O)([O-])O)C(OC4OC(C(O)COC5OC(C(O)CO)C(O)C(O)C5O)C(OP(=O)([O-])O)C(OC5OC(COC6OC(CO)C(O)C(O)C6O)C(O)C(OC6OC(CO)C(O)C(O)C6OC6OC(COC7OC(C(O)CO)C(O)C(O)C7O)C(O)C(O)C6O)C5O)C4O)C3O)C(C(O)CO)O2)C1OP(=O)([O-])O

The same reaction in each source database:
- BiGG OA40LL (Long O-antigen consisting of 25 repeat units group O:40 to lipopolysaccharide ligase): H+ + Undecaprenyl diphosphate + Extracellular lipopolysaccharide group O:40 with a long O antigen polysaccharide = Core oligosaccharide lipid A + Periplasmic O antigen group O:40 polysaccharide with a long chain length (25 repeat units)
